# PLEKHA6
Organism: Homo sapiens
Identifier: Q9Y2H5
Protein name: Pleckstrin homology domain-containing family A member 6

Regulation collected from pathway and interaction resources:
- AR (Androgen receptor) regulates transcription of PLEKHA6 [HTRIdb; PMID 20610535]
- FOXP3 (Forkhead box protein P3) regulates transcription of PLEKHA6 [HTRIdb; PMID 20554955]
- TRIM28 (Transcription intermediary factor 1-beta) regulates transcription of PLEKHA6 [PAZAR; PMID 17542650]
- Binding partners, no direction known: PLEKHA5 [SPIKE; PMID 20936779]

Intercellular roles and location: intracellular
NetPath pathways: Epidermal growth factor receptor (EGFR)